ARPC1B: innate immunity interactions
Curated in InnateDB. Organism: Homo sapiens.

APP interacts with ARPC1B (physical association). protein array, PMID 21832049